3,4-dihydroxybenzoate biosynthesis in Aspergillus fumigatus (strain ATCC MYA-4609 / CBS 101355 / FGSC A1100 / Af293) (Neosartorya fumigata)

Class: Aromatic compound metabolism

Sub-pathway: 3,4-dihydroxybenzoate from 3-dehydroquinate
Step 1 of 2: Catabolic 3-dehydroquinase 1, gene qutE1, UniProt Q6MYX3, EC 4.2.1.10
  3-dehydroquinate = 3-dehydroshikimate + H2O [RHEA:21096]
  Function: Is involved in the catabolism of quinate. Allows the utilization of quinate as carbon source via the beta-ketoadipate pathway.
  Evidence for the pathway: by sequence model
Step 1 of 2: Catabolic 3-dehydroquinase 2, gene qutE2, UniProt Q4WZ01, EC 4.2.1.10
  3-dehydroquinate = 3-dehydroshikimate + H2O [RHEA:21096]
  Function: Is involved in the catabolism of quinate. Allows the utilization of quinate as carbon source via the beta-ketoadipate pathway.
  Evidence for the pathway: by sequence model
